Organism: Arabidopsis thaliana
Source: PlantGSEA

Genes (137):
- AGD11 (ARF-GAP domain 11)
- AT1G05990 (EF hand calcium-binding protein family)
- AT1G12310 (Calcium-binding EF-hand family protein)
- AT1G18210 (Calcium-binding EF-hand family protein)
- AT1G18530 (EF hand calcium-binding protein family)
- AT1G21550 (Calcium-binding EF-hand family protein)
- AT1G24620 (EF hand calcium-binding protein family)
- AT1G32250 (Calcium-binding EF-hand family protein)
- AT1G62820 (Calcium-binding EF-hand family protein)
- AT1G73630 (EF hand calcium-binding protein family)
- AT1G76640 (Calcium-binding EF-hand family protein)
- AT2G27480 (Calcium-binding EF-hand family protein)
- AT2G36180 (EF hand calcium-binding protein family)
- AT2G41090 (Calcium-binding EF-hand family protein)
- AT2G41410 (Calcium-binding EF-hand family protein)
- AT3G01830 (Calcium-binding EF-hand family protein)
- AT3G03000 (EF hand calcium-binding protein family)
- AT3G03400 (EF hand calcium-binding protein family)
- AT3G03410 (EF hand calcium-binding protein family)
- AT3G03430 (Calcium-binding EF-hand family protein)
- AT3G10190 (Calcium-binding EF-hand family protein)
- AT3G10300 (Calcium-binding EF-hand family protein)
- AT3G24110 (Calcium-binding EF-hand family protein)
- AT3G25600 (Calcium-binding EF-hand family protein)
- AT3G47480 (Calcium-binding EF-hand family protein)
- AT3G59440 (Calcium-binding EF-hand family protein)
- AT4G02930 (GTP binding Elongation factor Tu family protein)
- AT4G03290 (EF hand calcium-binding protein family)
- AT4G26470 (Calcium-binding EF-hand family protein)
- AT5G04170 (Calcium-binding EF-hand family protein)
- AT5G17470 (EF hand calcium-binding protein family)
- AT5G57580 (Calmodulin-binding protein)
- ATMIN7 (HOPM interactor 7)
- BAK1 (BRI1-associated receptor kinase)
- CAM1 (calmodulin 1)
- CAM2 (calmodulin 2)
- CAM3 (calmodulin 3)
- CAM4 (calmodulin 4)
- CAM7 (calmodulin 7)
- CAM8 (calmodulin 8)
- CAM9 (calmodulin 9)
- CDPK1 (calcium-dependent protein kinase 1)
- CDPK19 (calcium-dependent protein kinase 19)
- CDPK2 (calcium-dependent protein kinase 2)
- CDPK6 (calcium-dependent protein kinase 6)
- CDPK9 (calmodulin-like domain protein kinase 9)
- CEN2
- CERK1 (chitin elicitor receptor kinase 1)
- CML11 (calmodulin-like 11)
- CML23 (calmodulin like 23)
- CML37 (calmodulin like 37)
- CML38 (calmodulin-like 38)
- CML41 (calmodulin-like 41)
- CML42 (calmodulin like 42)
- CML43 (calmodulin like 43)
- CNBT1 (cyclic nucleotide-binding transporter 1)
- CNGC1 (cyclic nucleotide gated channel 1)
- CNGC10 (cyclic nucleotide gated channel 10)
- CNGC12 (cyclic nucleotide-gated channel 12)
- CNGC13 (cyclic nucleotide-gated channel 13)
- CNGC14 (cyclic nucleotide-gated channel 14)
- CNGC15 (cyclic nucleotide-gated channel 15)
- CNGC16 (cyclic nucleotide-gated channel 16)
- CNGC17 (cyclic nucleotide-gated channel 17)
- CNGC18 (cyclic nucleotide-gated channel 18)
- CNGC19 (cyclic nucleotide gated channel 19)
- CNGC3 (cyclic nucleotide gated channel 3)
- CNGC5 (cyclic nucleotide gated channel 5)
- CNGC6 (cyclic nucleotide-gated channel 6)
- CNGC7 (cyclic nucleotide gated channel 7)
- CNGC8 (cyclic nucleotide gated channel 8)
- CNGC9 (cyclic nucleotide gated channel 9)
- COI1 (RNI-like superfamily protein)
- CPK1 (calcium dependent protein kinase 1)
- CPK13 (calcium-dependent protein kinase 13)
- CPK14 (calcium-dependent protein kinase 14)
- CPK15 (calcium-dependent protein kinase 15)
- CPK2 (calmodulin-domain protein kinase cdpk isoform 2)
- CPK20 (calcium-dependent protein kinase 20)
- CPK21 (calcium-dependent protein kinase 21)
- CPK22 (calcium-dependent kinase-like protein)
- CPK23 (calcium-dependent protein kinase 23)
- CPK24 (calcium-dependent protein kinase 24)
- CPK26 (calcium-dependent protein kinase 26)
- CPK27 (calcium-dependent protein kinase 27)
- CPK30 (calcium-dependent protein kinase 30)
- CPK31 (calcium-dependent protein kinase 31)
- CPK4 (calcium-dependent protein kinase 4)
- CPK5 (calmodulin-domain protein kinase 5)
- CPK6 (Calcium-dependent protein kinase family protein)
- CPK7 (calmodulin-domain protein kinase 7)
- CPK9 (calmodulin-domain protein kinase 9)
- DND1 (Cyclic nucleotide-regulated ion channel family protein)
- EFR (EF-TU receptor)
- FLS2 (flavonol synthase 2)
- FRK1 (FLG22-induced receptor-like kinase 1)
- HSP81-2 (heat shock protein 81-2)
- HSP81-3 (heat shock protein 81-3)
- Hsp81.4 (HEAT SHOCK PROTEIN 81.4)
- HSP90.1 (heat shock-like protein)
- JAZ3 (jasmonate-zim-domain protein 3)
- MEK1 (MAP kinase/ ERK kinase 1)
- MEKK1 (MAPK/ERK kinase kinase 1)
- MKK2 (MAP kinase kinase 2)
- MKK4 (mitogen-activated protein kinase kinase 4)
- MKK5 (MAP kinase kinase 5)
- MPK3 (mitogen-activated protein kinase 3)
- MPK4 (MAP kinase 4)
- MPK6 (MAP kinase 6)
- MSS3 (Calcium-binding EF-hand family protein)
- MYC2 (Basic helix-loop-helix (bHLH) DNA-binding family protein)
- NHO1 (Actin-like ATPase superfamily protein)
- NOA1 (P-loop containing nucleoside triphosphate hydrolases superfamily protein)
- PBS1 (Protein kinase superfamily protein)
- PBS2 (cysteine and histidine-rich domain-containing protein RAR1)
- PC1 (pollen calcium-binding protein 1)
- PR1 (pathogenesis-related protein 1)
- RABE1b (RAB GTPase homolog E1B)
- RBOH F (respiratory burst oxidase protein F)
- RBOHA (respiratory burst oxidase homolog A)
- RBOHD (respiratory burst oxidase homologue D)
- RIN4 (RPM1 interacting protein 4)
- RPM1 (NB-ARC domain-containing disease resistance protein)
- RPS2 (NB-ARC domain-containing disease resistance protein)
- RPS4 (Disease resistance protein (TIR-NBS-LRR class) family)
- RPS5 (Disease resistance protein (CC-NBS-LRR class) family)
- RRS1 (Disease resistance protein (TIR-NBS-LRR class))
- SERK4 (somatic embryogenesis receptor-like kinase 4)
- SGT1A (phosphatase-like protein)
- SGT1B (phosphatase-like protein)
- TCH2 (EF hand calcium-binding protein family)
- TCH3 (Calcium-binding EF hand family protein)
- UNE14 (EF hand calcium-binding protein family)
- WRKY22 (WRKY family transcription factor)
- WRKY25 (WRKY DNA-binding protein 25)
- WRKY29 (WRKY family transcription factor)
- WRKY33 (WRKY DNA-binding protein 33)

Gene set: KEGG_PLANT-PATHOGEN_INTERACTION
Plant-pathogen interaction
Collection: other
